# Formothion
KEGG compound C18988

Properties
- Formula: C6H12NO4PS2
- Exact mass: 256.9945
- Mol weight: 257.27

Classification
- Pesticides > Obsolete pesticides > Insecticides > Organophosphorus insecticides

Cross-references
- CAS: 2540-82-1
- PubChem: 124489660
- ChEBI: 82126
